A drug

Efficacy
* Hemostatic (local)

Targets
* HBA
* HBB

This drug is Cellulose, oxidized regenerated (USP).
KEGG drug D06456
Also called: Surgicel absorbable hemostat (TN)

Classification
* Anatomical Therapeutic Chemical (ATC) classification > B BLOOD AND BLOOD FORMING ORGANS > B02 ANTIHEMORRHAGICS > B02B VITAMIN K AND OTHER HEMOSTATICS > B02BC Local hemostatics > B02BC02 Oxidized cellulose
* Target-based classification of drugs > Not elsewhere classified > Organismal systems > Circulatory system > HBA
* Target-based classification of drugs > Not elsewhere classified > Organismal systems > Circulatory system > HBB

Comment
* ATC code: B02BC02
* Chemical structure group: DG00168

Cross-references
* PubChem: 47208112
